A drug group

This drug group is Bersiporocin.
KEGG drug group DG03294

Members
  D12794  Bersiporocin (USAN/INN)
  D12795  Bersiporocin hydrochloride (USAN)
